Organism: Homo sapiens

Regulation collected from pathway and interaction resources:
WNT7A (Protein Wnt-7a) acts on [this complex] [CellChatDB, CellPhoneDB, Cellinker, ICELLNET; PMID 20227380, 23209147, 18567805]
WNT7B (Protein Wnt-7b) acts on [this complex] [CellChatDB, CellPhoneDB, HPMR, ICELLNET; PMID 15923619, 23209147, 28733458]
WNT3 (Proto-oncogene Wnt-3) acts on [this complex] [CellChatDB, CellPhoneDB, Cellinker, ICELLNET; PMID 23209147, 28733458]
WNT3A (Protein Wnt-3a) acts on [this complex] [CellChatDB, CellPhoneDB, Cellinker, ICELLNET; PMID 23209147, 28733458]
WNT9A (Protein Wnt-9a) acts on [this complex] [CellChatDB, CellPhoneDB, Cellinker, ICELLNET; PMID 23209147, 28733458]
WNT9B (Protein Wnt-9b) acts on [this complex] [CellChatDB, CellPhoneDB, Cellinker, ICELLNET; PMID 23209147, 28733458]
WNT1 (Proto-oncogene Wnt-1) acts on [this complex] [CellChatDB, CellPhoneDB, Cellinker; PMID 23209147]
WNT10A (Protein Wnt-10a) acts on [this complex] [CellChatDB, Cellinker; PMID 23209147]
WNT10B (Protein Wnt-10b) acts on [this complex] [CellChatDB, Cellinker; PMID 23209147]
WNT16 (Protein Wnt-16) acts on [this complex] [CellChatDB, CellPhoneDB, Cellinker; PMID 23209147]
WNT2 (Protein Wnt-2) acts on [this complex] [CellChatDB, CellPhoneDB, Cellinker; PMID 23209147]
WNT2B (Protein Wnt-2b) acts on [this complex] [CellChatDB, CellPhoneDB, Cellinker; PMID 23209147]
WNT4 (Protein Wnt-4) acts on [this complex] [CellChatDB, CellPhoneDB, Cellinker; PMID 23209147]
WNT6 (Protein Wnt-6) acts on [this complex] [CellChatDB, CellPhoneDB, Cellinker; PMID 23209147]
WNT8A (Protein Wnt-8a) acts on [this complex] [CellChatDB, CellPhoneDB, Cellinker; PMID 23209147]
WNT8B (Protein Wnt-8b) acts on [this complex] [CellChatDB, CellPhoneDB, Cellinker; PMID 23209147]
Signalling regulators without a cited paper, each inhibits [this complex]: APCDD1, RNF43, ZNRF3 [CellChatDB-cofactors]
Signalling regulators without a cited paper, each activates [this complex]: BAMBI [CellChatDB-cofactors]

Intercellular roles and location: cell surface, cell surface ligand, intracellular, plasma membrane, receptor, transmembrane

Target: FZD10+LRP6
Identifier: complex of O75581_Q9ULW2